YNCP0017C (SGD:S000006635)
GO-CAM causal activity model. Organism: Saccharomyces cerevisiae S288C.

Annotated activities:
- YNCP0017C acts in translational elongation [PMID 9023104]
- YNCP0017C has triplet codon-amino acid adaptor activity [PMID 9023104]
Other statements:
- YNCP0017C (located in cytosol) [PMID 9023104]